CyclinA2/CDK1
Type: complex
Organism: Homo sapiens
Identifier: SIGNOR-C420
Members: CDK1, CCNA2

Curated causal relations that act on it:
1. CCNA2 (Cyclin-A2) is a component of CyclinA2/CDK1 (complex).
  Evidence (PMID 29870721; Homo sapiens): Here we show that cyclin A/cdk1 kinase is the factor triggering mitosis.
2. CDK1 (Cyclin-dependent kinase 1) is a component of CyclinA2/CDK1 (complex).
  Evidence (PMID 29870721; Homo sapiens): Here we show that cyclin A/cdk1 kinase is the factor triggering mitosis.